hsa-miR-3168
Homo sapiens, miRTarBase

Content: experimentally tested microRNA to target interactions; genes are those of the organism named

Weak evidence from HITS-CLIP, PMID 19536157 (4):
- AIFM2 (AIF family member 2, ferroptosis suppressor)
- ATRN (attractin)
- SEC62 (SEC62 preprotein translocation factor)
- SH3GLB1 (SH3 domain containing GRB2 like, endophilin B1)

Weak evidence from HITS-CLIP, PMID 23313552 (2):
- RBMXL1 (RBMX like 1)
- UBQLN1 (ubiquilin 1)

Weak evidence from HITS-CLIP, PMID 23824327 (5):
- ZNF175 (zinc finger protein 175)
- YY2 (YY2 transcription factor)
- AREL1 (apoptosis resistant E3 ubiquitin protein ligase 1)
- CCDC93 (CCC complex scaffolding subunit CCDC93)
- TTPAL (alpha tocopherol transfer protein like)

Weak evidence from PAR-CLIP, HITS-CLIP, PMID 21572407 (1):
UBR3

Weak evidence from PAR-CLIP, PMID 20371350 (4):
ZNF763, RPL41, LANCL1, ANP32E

Weak evidence from PAR-CLIP, PMID 21572407 (6):
TMEM117, KIF23, RCAN2, SGO1, FRAT2, ZNF264

Weak evidence from PAR-CLIP, PMID 22012620 (2):
SCML2, CRIM1

Weak evidence from PAR-CLIP, PMID 22100165 (1):
TRNT1

Weak evidence from PAR-CLIP, PMID 22291592 (1):
RBM24

Weak evidence from PAR-CLIP, PMID 23446348 (1):
UBN2

Weak evidence from PAR-CLIP, PMID 24398324 (2):
- LRATD2 (LRAT domain containing 2)
- CDCA4 (cell division cycle associated 4)

Weak evidence from PAR-CLIP, PMID 27292025 (2):
NDUFA7, STMP1
